Curated chemical-gene interactions, Comparative Toxicogenomics Database
Organism: Salmo salar

Effects on cell and tissue processes:
- [Dichlorodiphenyl Dichloroethylene affects cellular carbohydrate metabolic process] which results in decreased abundance of the compound, in Hepatocytes, Cells, Cultured (PMID 29148584)

Compound: Uridine Diphosphate Glucuronic Acid (MeSH D014535)
